Dimethylsulfoniopropanoate Degradation (MetaCyc pathway class)

ModelSEED biochemistry holds 10 reactions in this class.

Broader classes: Sulfur Compound Metabolism; Inorganic Nutrient Metabolism; Degradation/Utilization/Assimilation

Pathways whose reactions all fall in this class (5):
- dimethylsulfoniopropanoate degradation I (cleavage) (1 reactions)
- dimethylsulfoniopropanoate degradation II (cleavage) (3 reactions)
- dimethylsulfoniopropanoate degradation III (demethylation) (2 reactions)
- methylthiopropanoate degradation I (cleavage) (4 reactions)
- superpathway of dimethylsulfoniopropanoate degradation (7 reactions)